Pseudomonas dipeptide regulator, PdsR probable transcriptional regulator (psdR, PA4499)

Organism: Pseudomonas aeruginosa PAO1
Location: Unknown
General function: negative regulation of dipeptide transport
Specific function: DNA binding, sequence-specific DNA binding

Gene Ontology
Function: DNA binding; sequence-specific DNA binding
Process: negative regulation of dipeptide transport